MNXR136221: isohexadecanoyl-phosphatidate cytidylyltransferase

Reaction: CTP (MNXM1103718) + 1,2-diisohexadecanoyl-sn-glycerol 3-phosphate (MNXM6581) = diphosphate (MNXM11) + CDP-1,2-diisohexadecanoylglycerol (MNXM8380)
Not balanced or not checked.
EC numbers: 2.7.7.41 (phosphatidate cytidylyltransferase)

The same reaction in each source database:
- ModelSEED rxn10225 (isohexadecanoyl-phosphatidate cytidylyltransferase): CTP + 1,2-diisohexadecanoyl-sn-glycerol 3-phosphate = PPi + H+ + CDP-1,2-diisohexadecanoylglycerol
